Automatic matches of the figure's words to Homo sapiens gene names (unchecked): CDH2, CDH3, CD4, ITGB8, CD3G, CD3D, SPN, ICAM1, ITGAM, CD28, ICOS, LRRC4C, CD274, CTLA4, NRCAM, PDCD1, CD6, NCAM2, SELP, CD8A, TIGIT, CNTN2, CNTNAP2, CNTN1, CD247, CD3E, LAT, LCK, NFKBIE, ZAP70, PIK3CD, AKT3, EGFR, EGF, IFNG, FOS, NRXN3, NRXN2, NFATC2, ALK, BATF3, BATF2

Caption: Gene expression (CAMs). (A,B) STRING network—each circle represents one gene, and the length of the node represents the level of interaction. (A) Protein–protein interaction between genes associated with cell adhesion molecules and (B) protein–protein interaction between genes associated with PD-L1 expression and PD-1 checkpoint pathways. (C) Heatmap of differential expression of genes associated with cell adhesion molecules across C57BL/6, Winnie and Winnie-Prolapse mice based on the Z score, hierarchically clustered based on Euclidean distance. Top 20 upregulated genes associated with cell adhesion molecules in (D) Winnie and (E) Winnie-Prolapse mice. (F) Downregulation of genes associated with cell adhesion molecules in Winnie and Winnie-Prolapse mice. C57BL/6 mice (C1–C8), Winnie mice (W1–W7), and Winnie-Prolapse mice (WP1–7).
Paper: Differential Gene Expression of Checkpoint Markers and Cancer Markers in Mouse Models of Spontaneous Chronic Colitis. Ramya Ephraim, et al. Cancers (Basel). 2023 Oct;15(19):4793. PMC10571700, F5
Pathway figure: Gene expression (CAMs)
